Category: Tremor, Limb
Organism: Homo sapiens
Source: DisGeNet, disease

Members (9):
- ACHE, ADORA2A, ADRB2, ATP7A, CHRM4, CYP2D6, HTR1A, SCN8A, TRH